L-histidine biosynthesis in Desulfotalea psychrophila (strain LSv54 / DSM 12343)

Class: Amino-acid biosynthesis

Sub-pathway: L-histidine from 5-phospho-alpha-D-ribose 1-diphosphate
Step 3 of 9: Phosphoribosyl-AMP cyclohydrolase, gene hisI (DP2639), UniProt Q6AJV8, EC 3.5.4.19
  1-(5-phospho-beta-D-ribosyl)-5'-AMP + H2O = 1-(5-phospho-beta-D-ribosyl)-5-[(5-phospho-beta-D-ribosylamino)methylideneamino]imidazole-4-carboxamide [RHEA:20049]
  Cofactors: Mg(2+), Zn(2+)
  Location: Cytoplasm
  Evidence for the pathway: by sequence model
Step 6 of 9: Imidazoleglycerol-phosphate dehydratase, gene hisB (DP1328), UniProt Q6ANL7, EC 4.2.1.19
  D-erythro-1-(imidazol-4-yl)glycerol 3-phosphate = 3-(imidazol-4-yl)-2-oxopropyl phosphate + H2O [RHEA:11040]
  Location: Cytoplasm
  Evidence for the pathway: by sequence model
Step 7 of 9: Histidinol-phosphate aminotransferase, gene hisC (DP0642), UniProt Q6AQK2, EC 2.6.1.9
  L-histidinol phosphate + 2-oxoglutarate = 3-(imidazol-4-yl)-2-oxopropyl phosphate + L-glutamate [RHEA:23744]
  Cofactors: pyridoxal 5'-phosphate
  Evidence for the pathway: by sequence model
Step 9 of 9: Histidinol dehydrogenase, gene hisD (DP1282), UniProt Q6ANR3, EC 1.1.1.23
  L-histidinol + 2 NAD(+) + H2O = L-histidine + 2 NADH + 3 H(+) [RHEA:20641]
  Cofactors: Zn(2+)
  Evidence for the pathway: by sequence model
